Regulation of mRNA stability by proteins that bind AU-rich elements

Organism: Homo sapiens
Source: Reactome R-HSA-450531; GO: regulation of mRNA stability (GO:0043488)

RNA elements rich in adenine and uracil residues (AU-rich elements) bind specific proteins which either target the RNA for degradation or, more rarely, stabilize the RNA. The activity of the AU-element binding proteins is regulated, usually by phosphorylation but also by subcellular localization.
PMID: 12704645, 16391004, 15460540, 12440953

Parent pathway: Metabolism of RNA
Sub-pathways:
- AUF1 (hnRNP D0) binds and destabilizes mRNA
- Butyrate Response Factor 1 (BRF1) binds and destabilizes mRNA
- HuR (ELAVL1) binds and stabilizes mRNA
- KSRP (KHSRP) binds and destabilizes mRNA
- Tristetraprolin (TTP, ZFP36) binds and destabilizes mRNA

Participating genes (sub-pathways included) (76): ADRM1, AKT1, ANP32A, DCP1A, DCP2, DIS3, EIF4G1, ELAVL1, ENPP2, EXOSC1, EXOSC2, EXOSC3, EXOSC4, EXOSC5, EXOSC6, EXOSC7, EXOSC8, EXOSC9, GPRC5A, HNRNPD, HSPA1A, HSPA8, HSPB1, KHSRP, MAPK11, MAPK14, MAPKAPK2, NUP214, PABPC1, PARN, PRKCA, PRKCD, PSMA1, PSMA2, PSMA3, PSMA4, PSMA5, PSMA6, PSMA7, PSMB1, PSMB2, PSMB3, PSMB4, PSMB5, PSMB6, PSMB7, PSMC1, PSMC2, PSMC3, PSMC4, PSMC5, PSMC6, PSMD1, PSMD11, PSMD12, PSMD13, PSMD14, PSMD2, PSMD3, PSMD6, PSMD7, PSMD8, RPS27A, SEM1, SET, TNFSF13, TNPO1, UBA52, UBB, UBC, XPO1, XRN1, YWHAB, YWHAZ, ZFP36, ZFP36L1